EC 6.3.5.5: carbamoyl-phosphate synthase (glutamine-hydrolysing) (BRENDA) (part 3 of 6)
Reaction: 2 ATP + L-glutamine + hydrogencarbonate + H2O = 2 ADP + phosphate + L-glutamate + Carbamoyl phosphate

Bueso, J.; Cervera, J.; Fresquet, V.; Marina, A.; Lusty, C.J.; Rubio, V. Photoaffinity labeling with the activator IMP and Site-Directed mutagenesis of histidine 995 of carbamoyl phosphate synthetase from Escherichia coli demonstrate that the binding site for IMP overlaps with that for the inhibitor UMP (1999), Biochemistry, 38, 3910-3917.
Organisms: Escherichia coli
Natural substrates and products: 2 ATP + L-Gln + HCO3- -> 2 ADP + phosphate + L-Glu + carbamoyl phosphate (the product carbamoyl phosphate is an essential precursor of arginine and pyrimidine biosynthesis)
Substrates and products: 2 ATP + L-Gln + HCO3- -> 2 ADP + phosphate + L-Glu + carbamoyl phosphate; 2 ATP + NH4+ + HCO3- -> 2 ADP + phosphate + carbamoyl phosphate
Activators (+): IMP (His995, located in the C-terminal regulatory domain, is cross-linked with IMP); ornithine
Inhibitors (-): UMP (Lys993 is cross-linked with UMP)
Variants: H995A (mutant exhibits normal kinetics for the activator ornithine and for the substrates in presence of ornithine, the mutation selectiviely decrease 5.6 and 2.3fold the apparent affinity for UMP and IMP, mutation abolishes the ability to be photoaffinity labeled with IMP)

Huang, X.; Raushel, F.M. An engineered blockage within the ammonia tunnel of carbamoyl phosphate synthetase prevents the use of glutamine as a substrate but not ammonia (2000), Biochemistry, 39, 3240-3247.
Organisms: Escherichia coli
Substrates and products: 2 ATP + L-Gln + HCO3- -> 2 ADP + phosphate + L-Glu + carbamoyl phosphate; 2 ATP + NH4+ + HCO3- -> 2 ADP + phosphate + carbamoyl phosphate; existence of an alternate route to the bicarbonate phosphorylation site when ammonia is provided as an external nitrogen source
Variants: A309C (kinetic properties are similar to those of the wild-type enzyme); A309C/S35C (kinetic properties are similar to those of the wild-type enzyme); A309S (kinetic properties are similar to those of the wild-type enzyme); G293A (kinetic properties are similar to those of the wild-type enzyme); G293I (kinetic properties are similar to those of the wild-type enzyme); G293S (kinetic properties are similar to those of the wild-type enzyme); G359F (glutaminase and bicarbonate-dependent ATPase reaction are uncoupled from one another, the mutant enzyme is fully functional when external ammonia is utilized as the nitrogen source but is unable to use glutamine for the synthesis of carbamoyl phosphate); G359Y (glutaminase and bicarbonate-dependent ATPase reaction are uncoupled from one another, the mutant enzyme is fully functional when external ammonia is utilized as the nitrogen source but is unable to use glutamine for the synthesis of carbamoyl phosphate); S35C (kinetic properties are similar to those of the wild-type enzyme)
Subunits: heterodimer (1 * 42000 + 1 * 118000)
Molecular weight: 42000 Da (1 * 42000 + 1 * 118000); 118000 Da (1 * 42000 + 1 * 118000)

Miles, B.W.; Raushel, F.M. Synchronization of the three reaction centers within carbamoyl Phosphate synthetase (2000), Biochemistry, 39, 5051-5056.
Organisms: Escherichia coli
Reaction and mechanism: 2 ATP + L-glutamine + hydrogencarbonate + H2O = 2 ADP + phosphate + L-glutamate + carbamoyl phosphate (four partial reaction occurs at three active sites connected by a molecular tunnel of 100 Angstrom, reaction mechanism)
Natural substrates and products: 2 ATP + L-Gln + HCO3- -> 2 ADP + phosphate + L-Glu + carbamoyl phosphate

Rishavy, M.A.; Cleland, W.W.; Lusty, C.J. 15N isotope effects in glutamine hydrolysis catalyzed by carbamyl phosphate synthetase: evidence for a tetrahedral intermediate in the mechanism (2000), Biochemistry, 39, 7309-7315.
Organisms: Escherichia coli
Reaction and mechanism: 2 ATP + L-glutamine + hydrogencarbonate + H2O = 2 ADP + phosphate + L-glutamate + carbamoyl phosphate (An ordered uni bi mechanism for glutamine hydrolysis that is consistent with the isotope effects and with the catalytic properties of the enzyme is proposed)
Natural substrates and products: 2 ATP + L-Gln + HCO3- => 2 ADP + phosphate + L-Glu + carbamoyl phosphate
KM: 0.15 mM for L-glutamine (pH 7.6, 37°C, L-glutamine hydrolysis)
Variants: E841K (comparison of 15N-isotope effects in mutant and wild-type enzyme on the hydrolysis of glutamine, the rate of glutamine hydrolysis in the mutant is not affected by MgATP2 and HCO3-, with the wild-type enzyme in the absence of MgATP2 and HCO3- the isotope effect id reduced)
pH optimum: 4.2 (wild-type enzyme); 6.6 (mutant enzyme E841K); 9.3 (wild-type enzyme)

Kim, J.; Raushel, F.M. Allosteric control of the oligomerization of carbamoyl phosphate synthetase from Escherichia coli (2001), Biochemistry, 40, 11030-11036.
Organisms: Escherichia coli
Natural substrates and products: 2 ATP + L-Gln + HCO3- -> 2 ADP + phosphate + L-Glu + carbamoyl phosphate
Activators (+): IMP (the effector stabilzes the (alpha,beta)4-tetramer of enzyme); L-ornithine (the effector stabilizes the (alpha,beta)4-tetramer of enzyme)
Inhibitors (-): UMP (the inhibitor stabilizes the (alpha,beta)2-dimer of enzyme)
KM: 0.038 mM for ATP (pH 7.6, wild-type enzyme in presence of ornithine and in comparison to mutant enzymes); 0.37 mM for ATP (pH 7.6, wild-type enzyme in presence of IMP and in comparison to mutant enzymes); 0.47 mM for ATP (pH 7.6, wild-type enzyme in absence of effectors and in comparison to mutant enzymes); 1.6 mM for ATP (pH 7.6, wild-type enzyme in presence of UMP and in comparison to mutant enzymes)
Specific activity: the catalytic activity is dependent on the presence or absence of specific allosteric ligands but independent of the oligomeric state of the protein
Variants: L421E (mutant forms a (alpha/beta)2-dimer in presence of ornithine, IMP and UMP); L421E/N987D (no oligomerization); N987D (mutant forms a (alpha/beta)-monomer regardless of the presence of any allosteric effectors)
Subunits: heterodimer (alpha,beta, 1 * 42000 + 1 * 118000, the effectors ornithine, IMP and UMP modulate the oligomerization of the heterodimer to higher ordered species)
Molecular weight: 42000 Da (alpha,beta, 1 * 42000 + 1 * 118000, the effectors ornithine, IMP and UMP modulate the oligomerization of the heterodimer to higher ordered species); 118000 Da (alpha,beta, 1 * 42000 + 1 * 118000, the effectors ornithine, IMP and UMP modulate the oligomerization of the heterodimer to higher ordered species)

Kim, J.; Howell, S.; Huang, X.; Raushel, F.M. Structural defects within the carbamate tunnel of carbamoyl phosphate synthetase (2002), Biochemistry, 41, 12575-12581.
Organisms: Escherichia coli
Reaction and mechanism: 2 ATP + L-glutamine + hydrogencarbonate + H2O = 2 ADP + phosphate + L-glutamate + carbamoyl phosphate (catalytic mechanism)
Natural substrates and products: 2 ATP + L-Gln + HCO3- -> 2 ADP + phosphate + L-Glu + carbamoyl phosphate
KM: comparison of KM of partial reactions of wild-type and mutant enzymes
kcat: comparison of kcat of partial reactions of wild-type and mutant enzymes
Variants: A series of mutants created and probes the direct transport of carbamate through the carbamate tunnel, the partial reactions of enzyme have not been significantly impaired by these mutations, and thus, the catalytic machinery at the individual active site has not been functionally pertured
Subunits: heterodimer (alpha,beta, 1 * 42000 + 1 * 118000, the ammonia tunnel is responsible for the migration of ammonia, that is produced at the active site of the small subunit and migrates to the large subunit, the carbamate tunnel connects the two active sites contained within the carboxy phosphate and carbamoyl phosphate domains of the large subunit)
Molecular weight: 42000 Da (alpha,beta, 1 * 42000 + 1 * 118000, the ammonia tunnel is responsible for the migration of ammonia, that is produced at the active site of the small subunit and migrates to the large subunit, the carbamate tunnel connects the two active sites contained within the carboxy phosphate and carbamoyl phosphate domains of the large subunit); 118000 Da (alpha,beta, 1 * 42000 + 1 * 118000, the ammonia tunnel is responsible for the migration of ammonia, that is produced at the active site of the small subunit and migrates to the large subunit, the carbamate tunnel connects the two active sites contained within the carboxy phosphate and carbamoyl phosphate domains of the large subunit)

Nara, T.; Gao, G.; Yamasaki, H.; Nakajima-Shimada, J.; Aoki, T. Carbamoyl-phosphate synthetase II in kinetoplastids (1998), Biochim. Biophys. Acta, 1387, 462-468.
Organisms: Dictyostelium discoideum, Drosophila melanogaster, Escherichia coli, Mesocricetus auratus, Saccharomyces cerevisiae, Leishmania mexicana, Trypanosoma cruzi
Protein: O15829 [Leishmania mexicana]; pyr1a-1b (O15830) [Trypanosoma cruzi]
Substrates and products: 2 ATP + L-Gln + HCO3- -> 2 ADP + phosphate + L-Glu + carbamoyl phosphate [Drosophila melanogaster, Escherichia coli, Saccharomyces cerevisiae, Dictyostelium discoideum, Mesocricetus auratus, Trypanosoma cruzi, Leishmania mexicana]

Gibson, G.E.; Mullins, L.S.; Raushel, F.M. Carbamoyl phosphate synthetase from Escherichia coli does not catalyze the dehydration of bicarbonate to carbon dioxide (1998), Bioorg. Chem., 26, 255-268.
Organisms: Escherichia coli
Reaction and mechanism: 2 ATP + L-glutamine + hydrogencarbonate + H2O = 2 ADP + phosphate + L-glutamate + carbamoyl phosphate (the chemical mechanism of the bicarbonate-dependent ATPase reaction of enzyme involves carboxy phosphate, but not CO2, as an reactive intermediate)
Natural substrates and products: 2 ATP + L-Gln + HCO3- -> 2 ADP + phosphate + L-Glu + carbamoyl phosphate
Substrates and products: 2 ATP + L-Gln + HCO3- => 2 ADP + phosphate + L-Glu + carbamoyl phosphate

Holden, H.M.; Thoden, J.B.; Raushel, F.M. Carbamoyl phosphate synthetase: an amazing biochemical odyssey from substrate to product (1999), Cell. Mol. Life Sci., 56, 507-522.
Organisms: Escherichia coli
Reaction and mechanism: 2 ATP + L-glutamine + hydrogencarbonate + H2O = 2 ADP + phosphate + L-glutamate + carbamoyl phosphate (mechanism)
Natural substrates and products: 2 ATP + L-Gln + HCO3- -> 2 ADP + phosphate + L-Glu + carbamoyl phosphate (the product carbamoylphosphate is utilized in the synthesis of arginine and pyrimidine nucleotides and in the urea cycle)
Substrates and products: 2 ATP + L-Gln + HCO3- -> 2 ADP + phosphate + L-Glu + carbamoyl phosphate; 2 ATP + NH4+ + HCO3- -> 2 ADP + phosphate + carbamoyl phosphate
Metals and ions: K+
Activators (+): L-ornithine (binds to the enzymes large subunit at the interface located between the allosteric and the carbamoyl phosphate domains)
Inhibitors (-): IMP binds to enzyme but the actual effect of this ligand is dependent upon temperature and assay conditions; UMP
Subunits: heterodimer (alpha,beta, that readily converts to an tetrameric species: 4 * alpha, beta in presence of positive allosteric effectors, the smaller of two subunits contains 382 amino acid residues and is responsible for the hydrolysis of free ammonia, the larger subunit contains 1073 amino acid residues and provides the binding sites for the two MgATP2 molecules required for the assembly of carbamoyl phosphate, structure and reaction mechanism)
Crystal structure: X-ray crystallographic analysis, the three active sites on the protein are widely separated from one another

Terjesen, B.F.; Ronnestad, I.; Norberg, B.; Anderson, P.M. Detection and basic properties of carbamoyl phosphate synthetase III during teleost ontogeny: a case study in the Atlantic halibut (Hippoglossus hippoglossus L.) (2000), Comp. Biochem. Physiol. B, 126, 521-535.
Organisms: Galeus melastomus, Hippoglossus hippoglossus
Protein: Blackmous catshark [Galeus melastomus]; atlantic halibut, yolk-sac larvae and adult, two enzymes: CPS II and CPS III [Hippoglossus hippoglossus]
Natural substrates and products: 2 ATP + L-Gln + HCO3- -> 2 ADP + phosphate + L-Glu + carbamoyl phosphate (enzyme catalyses the first step of urea cycle in fish) [Hippoglossus hippoglossus]
Substrates and products: 2 ATP + L-Gln + HCO3- -> 2 ADP + phosphate + L-Glu + carbamoyl phosphate [Hippoglossus hippoglossus, Galeus melastomus]; 2 ATP + NH4+ + HCO3- -> 2 ADP + phosphate + carbamoyl phosphate (CPS III shows low activity in comparison to L-glutamine) [Hippoglossus hippoglossus]
Activators (+): N-acetyl-L-glutamate [Galeus melastomus]; N-acetyl-L-glutamate (activation of CPS III, not CPS II) [Hippoglossus hippoglossus]
Inhibitors (-): not: UTP [Galeus melastomus]; UTP (when L-glutamine is the substrate: 94% inhibition of enzyme activity peak 1: CPS II, 6% inhibition of enzyme activity peak 2: CPS III, when NH4Cl is the substrate: 100% inhibition of enzyme activity peak 1: CPS II, 46% inhibition of enzyme activity peak 2: CPS III) [Hippoglossus hippoglossus]
Molecular weight: 160000-170000 Da (gel filtration, CPS III) [Hippoglossus hippoglossus]
Storage: -80°C, stable, 6 months [Hippoglossus hippoglossus]
Names used: carbamoyl phosphate synthetase III [Hippoglossus hippoglossus, Galeus melastomus]; CPS III [Hippoglossus hippoglossus, Galeus melastomus]

Raushel, F.M.; Thoden, J.B.; Reinhart, G.D.; Holden, H.M. Carbamoyl phosphate synthetase: a crooked path from substrates to products (1998), Curr. Opin. Chem. Biol., 2, 624-632.
Organisms: Escherichia coli
Reaction and mechanism: 2 ATP + L-glutamine + hydrogencarbonate + H2O = 2 ADP + phosphate + L-glutamate + carbamoyl phosphate (pathway, relationship between mechanism and structure)
Natural substrates and products: 2 ATP + L-Gln + HCO3- -> 2 ADP + phosphate + L-Glu + carbamoyl phosphate (the product carbamoyl phosphate plays a critical role in both arginine and pyrimidine biosynthesis)
Substrates and products: 2 ATP + L-Gln + HCO3- => 2 ADP + phosphate + L-Glu + carbamoyl phosphate; 2 ATP + NH4+ + HCO3- => 2 ADP + phosphate + carbamoyl phosphate
Activators (+): ornithine
Inhibitors (-): IMP (binds with good affinity to the enzyme, small effect below 35°C); UMP
Subunits: heterodimer (alpha,beta, the small subunit is able to catalyze the hydrolysis of glutamine, the large subunit catalyses the formation of carbamoyl phosphate using ammonia as a nitrogen source)
Crystal structure: the three active sites within the alpha,beta heterodimer are separated by a linear distance of nearly 100 A and are interconnected by two molecular tunnels

Holden, H.M.; Thoden, J.B.; Raushel, F.M. Carbamoyl phosphate synthetase: a tunnel runs through it (1998), Curr. Opin. Struct. Biol., 8, 679-685.
Organisms: Escherichia coli
Reaction and mechanism: 2 ATP + L-glutamine + hydrogencarbonate + H2O = 2 ADP + phosphate + L-glutamate + carbamoyl phosphate (pathway)
Natural substrates and products: 2 ATP + L-Gln + HCO3- -> 2 ADP + phosphate + L-Glu + carbamoyl phosphate (the product carbamoyl phosphate plays a critical role in both arginine and pyrimidine biosynthesis)
Substrates and products: 2 ATP + L-Gln + HCO3- -> 2 ADP + phosphate + L-Glu + carbamoyl phosphate; 2 ATP + NH4+ + HCO3- -> 2 ADP + phosphate + carbamoyl phosphate
Activators (+): potassium
Subunits: heterodimer (alpha,beta, the heteodimer aggregates to form tetramers of dimers, structure)

Llamas, I.; Suarez, A.; Quesada, E.; Bejar, V.; del Moral, A. Identification and characterization of the carAB genes responsible for encoding carbamoylphosphate synthetase in Halomonas eurihalina (2003), Extremophiles, 7, 205-211.
Organisms: Halomonas eurihalina
Protein: carA (Q8RSS4), carB (Q8RSS3) (wild-type and mutant strain)
Natural substrates and products: 2 ATP + L-Gln + HCO3- -> 2 ADP + phosphate + L-Glu + carbamoyl phosphate (enzyme is a key enzyme in the pyrimidine nucleotide and arginine biosynthetic pathways, possible role in the pathway for the synthesis of exopolysaccharides)
Substrates and products: 2 ATP + L-Gln + HCO3- -> 2 ADP + phosphate + L-Glu + carbamoyl phosphate; 2 ATP + NH4+ + HCO3- -> 2 ADP + phosphate + carbamoyl phosphate
Inhibitors (-): arginine; Uracil
Specific activity: 0.00035 µmol/min/mg (mutant starin S36K); 0.001125 µmol/min/mg (wild-type strain)
Cloning: cloning and characterization of the carAB genes

Mora, P.; Rubio, V.; Cervera, J. Mechanism of oligomerization of Escherichia coli carbamoyl phosphate synthetase and modulation by the allosteric effectors. A site-directed mutagenesis study (2002), FEBS Lett., 511, 6-10.
Organisms: Escherichia coli
Substrates and products: 2 ATP + L-Gln + HCO3- -> 2 ADP + phosphate + L-Glu + carbamoyl phosphate
Activators (+): ornithine
Inhibitors (-): UMP
Ki: 0.004 mM for UMP (pH 8.0, 24°C)
Specific activity: constant specific activity of wild-type enzyme irrespective of the enzyme concentration or of the elution position of the enzyme in the gel filtration system under conditions at which different oligomeric forms predominate
Variants: H975L (mutation abolishes oligomer formation even high enzyme concentrations or in the presence of ornithine); H975L/N987V (mutation abolishes oligomer formation even high enzyme concentrations or in the presence of ornithine); L421E (mutation prevents tetramer but not dimer formation); L421E/H975L/N987V (mutation abolishes oligomer formation even high enzyme concentrations or in the presence of ornithine); L990A (mutation abolishes oligomer formation even high enzyme concentrations or in the presence of ornithine); N987V (mutation decreases the oligomerisation); N992A (mutation abolishes oligomer formation even high enzyme concentrations or in the presence of ornithine)
Subunits: dimer (at low concentrations in presence of UMP); in absence of effectors the enzyme behaves as a dissociating system possibly reflecting the dimer-tetramer equilibrium; tetramer (at high concentrations in presence of ornithine)
Cloning: expression in Escherichia coli

Vlaskova, H.; Krasny, L.; Fucik, V.; Jonak, J. The pyrAb gene coding for the large subunit of carbamoylphosphate synthetase from Bacillus stearothermophilus: molecular cloning and functional characterization (1998), Folia Biol. (Praha), 44, 163-172.
Organisms: Geobacillus stearothermophilus
Protein: pyrAB (O50302)
Natural substrates and products: 2 ATP + L-Gln + HCO3- -> 2 ADP + phosphate + L-Glu + carbamoyl phosphate (the enzyme catalyses the first step in the arginine and pyrimidine biosynthesis)
Substrates and products: 2 ATP + L-Gln + HCO3- -> 2 ADP + phosphate + L-Glu + carbamoyl phosphate
Molecular weight: 116200 Da (the large subunit)
Cloning: pyrAb encodes the large subunit

Vaishnav, P.; Randev, S.; Jatiani, S.; Aggarwal, S.; Keharia, H.; Vyas, P.R.; Nareshkumar, G.; Archana, G. Characterization of carbamoyl phosphate synthetase of Streptomyces spp (2000), Indian J. Exp. Biol., 38, 931-935.
Organisms: Escherichia coli, Streptomyces coelicolor, Streptomyces lividans, Streptomyces lividans MTCC1
Protein: MTCC1 [Streptomyces lividans, Streptomyces lividans MTCC1]
Natural substrates and products: 2 ATP + L-Gln + HCO3- -> 2 ADP + phosphate + L-Glu + carbamoyl phosphate [Escherichia coli, Streptomyces coelicolor, Streptomyces lividans, Streptomyces lividans MTCC1]
Substrates and products: 2 ATP + NH4+ + HCO3- -> 2 ADP + phosphate + carbamoyl phosphate [Escherichia coli, Streptomyces coelicolor, Streptomyces lividans, Streptomyces lividans MTCC1]
Activators (+): IMP (weak activitor) [Streptomyces lividans]; L-ornithine [Escherichia coli, Streptomyces lividans]; activicin inhibits the Toxoplasma gondii growth [Streptomyces lividans]
Inhibitors (-): UMP [Escherichia coli, Streptomyces lividans]

Fox, B.A.; Bzik, D.J. Organisation and sequence determination of glutamine-dependent carbamoyl phosphate synthetase II in Toxoplasma gondii (2003), Int. J. Parasitol., 33, 89-96.
Organisms: Toxoplasma gondii
Natural substrates and products: 2 ATP + L-Gln + HCO3- -> 2 ADP + phosphate + L-Glu + carbamoyl phosphate
Substrates and products: 2 ATP + NH4+ + HCO3- -> 2 ADP + phosphate + carbamoyl phosphate
Activators (+): not: 5-phosphoribosyl 1-diphosphate
Inhibitors (-): acivicin inhibits the growth of Toxoplasma gondii
Cloning: structure and organization of enzyme gene

Guy, H.I.; Schmidt, B.; Herve, G.; Evans, D.R. Pressure-induced dissociation of carbamoyl-phosphate synthetase domains. The catalytically active form is dimeric (1998), J. Biol. Chem., 273, 14172-14178.
Organisms: Escherichia coli
Reaction and mechanism: 2 ATP + L-glutamine + hydrogencarbonate + H2O = 2 ADP + phosphate + L-glutamate + carbamoyl phosphate (effects of pressure on the partial reactions, study of the function of monomers of enzyme domains under conditions of pressure-induced dissociation)
Natural substrates and products: 2 ATP + L-Gln + HCO3- -> 2 ADP + phosphate + L-Glu + carbamoyl phosphate (enzyme is a key enzyme in the pyrimidine nucleotide and arginine biosynthetic pathways)
Substrates and products: 2 ATP + L-Gln + HCO3- -> 2 ADP + phosphate + L-Glu + carbamoyl phosphate
Activators (+): IMP; L-ornithine
Inhibitors (-): UMP
Subunits: dimer (The enzyme consists of an amidotransferase domain or subunit, GLN, 40000 Da, that hydrolyzes glutamine and transfers the ammonia to the synthetase component, CPS, 120000 Da, where the biosynthetic reaction occurs. The CPS domain is composed of two homologous subdomains, CPS.A and CPS.B, that catalyse different ATP-dependent reactions involved in the carbamoyl phosphate synthesis. The CPS.A and CPS.B monomers could each catalyse all of the partial reactions, but catalysis of the overall synthesis of carbamoyl phosphate requires a dimer composed of two of the equivalent domains.)
Purification: recombinant wild-type and mutant enzymes

Sahay, N.; Guy, H.I.; Liu, X.; Evans, D.R. Regulation of an Escherichia coli/mammalian chimeric carbamoyl-phosphate synthetase (1998), J. Biol. Chem., 273, 31195-31202.
Organisms: Escherichia coli, Mammalia
Substrates and products: 2 ATP + L-Gln + HCO3- -> 2 ADP + phosphate + L-Glu + carbamoyl phosphate [Mammalia, Escherichia coli]; 2 ATP + NH4+ + HCO3- -> 2 ADP + phosphate + carbamoyl phosphate [Mammalia, Escherichia coli]
Activators (+): phosphoribosyl 5'-diphosphate (activation of Escherichia coli and chimeric enzyme, the presence of UTP reduces the PRPP binding) [Escherichia coli]
Inhibitors (-): UMP (not chimeric protein) [Escherichia coli]; UTP (inhibits activity of Escherichia coli and chimeric enzyme) [Escherichia coli]
KM: 0.43 mM for ATP [Escherichia coli]; 0.46 mM for ATP (chimeric enzyme, in comparison to effect of phosphorylation and presence of effectors) [Escherichia coli]; 0.53 mM for ATP (deletion mutant, in comparison to the presence of effectors) [Escherichia coli]; 2.14 mM for ATP [Mammalia]
kcat: 0.78 s-1 for ATP [Mammalia]; 3.35 s-1 for ATP (chimeric enzyme, in comparison to effect of phosphorylation and presence of effectors) [Escherichia coli]; 5.3 s-1 for ATP (deletion mutant, in comparison to the presence of effectors) [Escherichia coli]; 6.08 s-1 for ATP [Mammalia]; 8 s-1 for ATP [Escherichia coli]
Post-translational modification: side-chain modification (construction of a chimeric enzyme consisting of Escherichia coli subdomains A1 and A2 fused to the mammalian enzyme subdomain B3) [Escherichia coli]
Variants: a chimeric deletion mutant A1A2B3 lacks 59 of 163 residues from the carboxyl end of the Escherichia coli /mammalian chimera, this mutant is somewhat more active than the full-length chimeric protein but has reduced sensitivity to allosteric effectors [Escherichia coli]
Subunits: dimer (2 * 58000, SDS-PAGE, chimeric protein) [Escherichia coli]
Molecular weight: 58000 Da (2 * 58000, SDS-PAGE, chimeric protein) [Escherichia coli]; 120000 Da (chimeric protein) [Escherichia coli]

Thoden, J.B.; Raushel, F.M.; Wesenberg, G.; Holden, H.M. The binding of inosine monophosphate to Escherichia coli carbamoyl phosphate synthetase (1999), J. Biol. Chem., 274, 22502-22507.
Organisms: Escherichia coli
Natural substrates and products: 2 ATP + L-Gln + HCO3- + H+ + H2O -> 2 ADP + phosphate + L-glutamate + carbamoyl phosphate (the product carbamoyl phosphate is utilized in the pyrimidine and arginine biosynthetic pathways)
Substrates and products: 2 ATP + L-Gln + HCO3- -> 2 ADP + phosphate + L-Glu + carbamoyl phosphate; 2 ATP + NH4+ + HCO3- -> 2 ADP + phosphate + carbamoyl phosphate
Activators (+): L-ornithine; potassium
Inhibitors (-): IMP binds to enzyme but the actual effect of this ligand is dependent upon temperature and assay conditions; UMP
Subunits: heterodimer (alpha,beta, that readly coverts to an tetrameric species: 4 * alpha, beta in presence of positive allosteric effectors)
Crystal structure: in presence of both IMP and ornithine, structural analysis of the nucleotide monophosphate allosteric binding site for enzyme

Hewagama, A.; Guy, H.I.; Vickrey, J.F.; Evans, D.R. Functional linkage between the glutaminase and synthetase domains of carbamoyl-phosphate synthetase. Role of serine 44 in carbamoyl-phosphate synthetase-aspartate carbamoyltransferase-dihydroorotase (CAD) (1999), J. Biol. Chem., 274, 28240-28245.
Organisms: Escherichia coli, Mammalia
Reaction and mechanism: 2 ATP + L-glutamine + hydrogencarbonate + H2O = 2 ADP + phosphate + L-glutamate + carbamoyl phosphate (the mammalian enzyme is part of carbamoyl-phosphate synthase-aspartate carbamoyltransferase-dihydroorotase, CAD, the carbamoyl phosphate synthesis requires the concerted action of the glutaminase and carbamoyl-phosphate synthetase domains of CAD) [Mammalia]
Substrates and products: 2 ATP + L-Gln + HCO3- -> 2 ADP + phosphate + L-Glu + carbamoyl phosphate [Mammalia, Escherichia coli]; 2 ATP + NH4+ + HCO3- -> 2 ADP + phosphate + carbamoyl phosphate [Mammalia, Escherichia coli]
KM: 0.111 mM for L-glutamine (pH 7.4, 37°C, mutant hybrid enzyme) [Mammalia]; 0.114 mM for L-glutamine (pH 7.4, 37°C, wild-type hybrid enzyme) [Mammalia]; 1.66 mM for ATP (pH 7.4, 37°C, wild-type hybrid enzyme) [Mammalia]; 1.83 mM for ATP (pH 7.4, 37°C, mutant hybrid enzyme) [Mammalia]
kcat: 164 s-1 for ATP (pH 7.4, 37°C, mutant hybrid enzyme) [Mammalia]; 193 s-1 for L-glutamine (pH 7.4, 37°C, mutant hybrid enzyme) [Mammalia]; 2500 s-1 for ATP (pH 7.4, 37°C, wild-type hybrid enzyme) [Mammalia]; 2660 s-1 for L-glutamine (pH 7.4, 37°C, wild-type hybrid enzyme) [Mammalia]
Post-translational modification: side-chain modification (formation of a hybrid complex consisting of the mammalian glutaminase domain and the isolated Escherichia coli carbamoyl-phosphate synthetase domains, the steady state kinetic parameters of the hybrid are similar to those obtained for carbamoyl-phosphate synthase-aspartate carbamoyltransferase-dihydroorotase) [Mammalia]
Variants: S44A (mutant of hybrid enzyme shows km value similar to the wild-type hybrid, the kcat values of glutamine and ATP are 14fold lower in comparison to wild-type hybrid, the functional linkage that coordinates the reactions on the glutaminase and carbamoyl-phosphate synthetase domains is lost as a result of mutation) [Mammalia]

Huang, X.; Raushel, F.M. Restricted passage of reaction intermediates through the ammonia tunnel of carbamoyl phosphate synthetase (2000), J. Biol. Chem., 275, 26233-26240.
Organisms: Escherichia coli
Reaction and mechanism: 2 ATP + L-glutamine + hydrogencarbonate + H2O = 2 ADP + phosphate + L-glutamate + carbamoyl phosphate (mechanism)
Natural substrates and products: 2 ATP + L-Gln + HCO3- -> 2 ADP + phosphate + L-Glu + carbamoyl phosphate (the enzyme catalyses the entry and rate-limiting step of the urea cycle)
Substrates and products: 2 ATP + gamma-glutamyl hydrazide + HCO3- -> ?; 2 ATP + gamma-glutamyl hydroxamate + HCO3- -> ?; 2 ATP + hydrazine + HCO3- -> 2 ADP + phosphate + N-amino carbamoyl phosphate; 2 ATP + hydroxylamine + HCO3- -> 2 ADP + phosphate + N-hydroxy carbamoyl phosphate; 2 ATP + L-Gln + HCO3- -> 2 ADP + phosphate + L-Glu + carbamoyl phosphate; 2 ATP + NH4+ + HCO3- -> 2 ADP + phosphate + carbamoyl phosphate
KM: Km values for the formation of ADP, glutamate and carbonyl phosphate of the wild-type and mutant enzymes, Km values for the hydrolysis of gamma-glutamyl hydroxamate, gamma-glutamyl hydrazide, gamma-glutamyl hydroxamate and hydroxylamine of the wild-type and mutant enzymes
kcat: kcat values for the formation of ADP, glutamate and carbonyl phosphate of the wild-type and mutant enzymes, kcat values for the hydrolysis of gamma-glutamyl hydroxamate, gamma-glutamyl hydrazide, gamma-glutamyl hydroxamate and hydroxylamine of the wild-type and mutant enzymes
Variants: G359F (Km values of L-glutamine are increased); G359L (Km values of L-glutamine are increased); G359S (Km values of L-glutamine are increased); A series of mutants created within the ammonia tunnel are prepared by placement of a constriction via site-directed mutagenesis. The degree of constriction within the ammonia tunnel of these enzymes is found to correlate to the extent of the uncoupling of the partial reactions, the diminution of carbamoyl phosphate formation, and the percentage of the internally derived ammonia that is channelled through the ammonia tunnel; S35F (kinetic properties are similar to the wild-type enzyme, only KM-value of L-glutamine is 5fold increased)
Subunits: heterodimer

Ahuja, A.; Purcarea, C.; Guy, H.I.; Evans, D.R. A novel carbamoyl-phosphate synthetase from Aquifex aeolicus (2001), J. Biol. Chem., 276, 45694-45703.
Organisms: Aquifex aeolicus, Bacillus subtilis, Cricetinae, Escherichia coli, Methanocaldococcus jannaschii, Pseudomonas aeruginosa
Natural substrates and products: 2 ATP + L-Gln + HCO3- -> 2 ADP + phosphate + L-Glu + carbamoyl phosphate (the product carbamoyl phosphate is the initial intermediate in the biosynthesis of both pyrimidine and arginine) [Aquifex aeolicus]
Substrates and products: 2 ATP + L-Gln + HCO3- -> 2 ADP + phosphate + L-Glu + carbamoyl phosphate [Bacillus subtilis, Escherichia coli, Pseudomonas aeruginosa, Methanocaldococcus jannaschii, Cricetinae, Aquifex aeolicus]; 2 ATP + NH4+ + HCO3- -> 2 ADP + phosphate + carbamoyl phosphate [Aquifex aeolicus]
Activators (+): ornithine [Aquifex aeolicus]
Inhibitors (-): UMP [Aquifex aeolicus]
Specific activity: 0.041 µmol/min/mg (recombinant enzyme) [Aquifex aeolicus]
Subunits: heterotrimer (CPS.A-subunit, CPS.B-subunit and glutaminase-subunit, 1* 64000 Da, 1 * 63000 Da and 1 * 45000 Da, but only the CPS.A-CPS.B-dimer has catalytic activity, SDS-PAGE) [Aquifex aeolicus]
Molecular weight: 45000 Da (CPS.A-subunit, CPS.B-subunit and glutaminase-subunit, 1* 64000 Da, 1 * 63000 Da and 1 * 45000 Da, but only the CPS.A-CPS.B-dimer has catalytic activity, SDS-PAGE) [Aquifex aeolicus]; 63000 Da (CPS.A-subunit, CPS.B-subunit and glutaminase-subunit, 1* 64000 Da, 1 * 63000 Da and 1 * 45000 Da, but only the CPS.A-CPS.B-dimer has catalytic activity, SDS-PAGE) [Aquifex aeolicus]; 171000 Da [Aquifex aeolicus]
Temperature optimum: 70-80 °C (CPS.A-CPS.B complex) [Aquifex aeolicus]
Thermal stability: 25-80 °C (The activity of the CPS.A-CPS.B complex remains unchanged between 25-60 °C and then increases 54% at 70°C. The loss of catalytic activity above 80°C is indicated of thermal denaturation. The large increase in thermal stability at temperatures prior to thermal denaturation is not observed in the CPS.A-CPS.B-glutaminase-subunit complex.) [Aquifex aeolicus]
Cloning: expression in Escherichia coli [Aquifex aeolicus]
Purification: recombinant enzyme [Aquifex aeolicus]

Eroglu, B.; Powers-Lee, S.G. Unmasking a functional allosteric domain in an allosterically nonresponsive carbamoyl-phosphate synthetase (2002), J. Biol. Chem., 277, 45466-45472.
Organisms: Escherichia coli, Saccharomyces cerevisiae, Saccharomyces cerevisiae LPL26
Protein: and construction of a chimeric enzyme, in which the C-terminal 136 residues of Escherichia coli enzyme are replaced by the corresponding residues of Saccharomyces cerevisiae enzyme [Escherichia coli]; construction of a chimeric enzyme, in which the C-terminal 136 residues of Escherichia coli enzyme are replaced by the corresponding residues of Saccharomyces cerevisae enzyme [Saccharomyces cerevisiae]
Natural substrates and products: 2 ATP + L-Gln + HCO3- -> 2 ADP + phosphate + L-Glu + carbamoyl phosphate (the product carbamoyl phosphate is utilized for the arginine biosynthesis) [Escherichia coli, Saccharomyces cerevisiae, Saccharomyces cerevisiae LPL26]
Substrates and products: 2 ATP + L-Gln + HCO3- -> 2 ADP + phosphate + L-Glu + carbamoyl phosphate [Escherichia coli, Saccharomyces cerevisiae, Saccharomyces cerevisiae LPL26]; 2 ATP + NH4+ + HCO3- -> 2 ADP + phosphate + carbamoyl phosphate [Escherichia coli, Saccharomyces cerevisiae, Saccharomyces cerevisiae LPL26]
Activators (+): IMP (allosteric effect on Escherichia coli enzyme in dependence of temperature, no response to chimeric enzyme) [Escherichia coli]; IMP (the nonresponsive enzyme can bind UMP at domain D and allosteric effect on chimeric enzyme) [Saccharomyces cerevisiae]; L-ornithine (allosteric effect on chimeric enzyme and Escherichia coli enzyme) [Escherichia coli]; L-ornithine (allosteric effect on chimeric enzyme, no effect on Saccharomyces cerevisae enzyme) [Saccharomyces cerevisiae]
Inhibitors (-): UMP (effect on chimeric enzyme and Escherichia coli enzyme) [Escherichia coli]; UMP (the nonresponsive enzyme can bind UMP at domain D and allosteric effect on chimeric enzyme) [Saccharomyces cerevisiae]
KM: 0.361 mM for L-glutamine (chimeric enzyme, in presence of ornithine and absence of UMP) [Escherichia coli]; 0.89 mM for L-glutamine (Escherichia coli enzyme, in presence of ornithine and absence of UMP) [Escherichia coli]; 0.91 mM for L-glutamine (Escherichia coli enzyme, in absence of ornithine and UMP) [Escherichia coli]; 1.075 mM for L-glutamine (chimeric enzyme, in absence of ornithine and UMP) [Escherichia coli]; 1.49 mM for L-glutamine (Escherichia coli enzyme, in absence of ornithine and presence of UMP) [Escherichia coli]; 1.86 mM for L-glutamine (chimeric enzyme, in absence of ornithine and presence of UMP) [Escherichia coli]
Post-translational modification: side-chain modification (construction of a chimeric enzyme, in which the C-terminal 136 residues of Escherichia coli enzyme are replaced by the corresponding residues of Saccharomyces cerevisae enzyme) [Escherichia coli, Saccharomyces cerevisiae]
Cloning: Escherichia coli and chimeric enzyme are expressed in Escherichia coli L673 [Escherichia coli]; expression in Saccharomyces pombe [Saccharomyces cerevisiae]
Purification: Escherichia coli and chimeric enzyme [Escherichia coli]